Type: protein
Organism: Homo sapiens

Targets:
[this protein] up-regulates the activity of RNF168 by binding. PMID 34188037
[this protein] is a component of Microprocessor complex (complex). PMID 24581491

Regulator: DGCR8
Identifier: Q8WYQ5
Protein name: Microprocessor complex subunit DGCR8